hsa-miR-6787-5p
Homo sapiens, miRTarBase

Content: experimentally tested microRNA to target interactions; genes are those of the organism named

Weak evidence from HITS-CLIP, PMID 19536157 (12):
- C3orf36 (chromosome 3 putative open reading frame 36)
- CYTH2 (cytohesin 2)
- GMDS (GDP-mannose 4,6-dehydratase)
- HRNR (hornerin)
- PIAS4 (protein inhibitor of activated STAT 4)
- PRX (periaxin)
- PTGR2 (prostaglandin reductase 2)
- THBS2 (thrombospondin 2)
- UNC13A (unc-13 homolog A)
- VASP (vasodilator stimulated phosphoprotein)
- VPS18 (VPS18 core subunit of CORVET and HOPS complexes)
- VPS8 (VPS8 subunit of CORVET complex)

Weak evidence from HITS-CLIP, PMID 23313552 (3):
PRSS22 ZNF154 NKRF

Weak evidence from HITS-CLIP, PMID 23824327 (9):
- CDH7 (cadherin 7)
- DHTKD1 (dehydrogenase E1 and transketolase domain containing 1)
- HEXA (hexosaminidase subunit alpha)
- KLLN (killin, p53 regulated DNA replication inhibitor)
- PTCHD1 (patched domain containing 1)
- RESF1 (retroelement silencing factor 1)
- SLC1A2 (solute carrier family 1 member 2)
- ZNF451 (zinc finger protein 451)
- ZNF556 (zinc finger protein 556)

Weak evidence from PAR-CLIP, PMID 20371350 (8):
AFG1L ANKRD52 AP5Z1 CTTN FSCN1 FXN MARVELD1 RGS5

Weak evidence from PAR-CLIP, PMID 21572407 (1):
- EVI5L (ecotropic viral integration site 5 like)

Weak evidence from PAR-CLIP, PMID 22012620 (2):
- SIGLEC12 (sialic acid binding Ig like lectin 12)
- SPRING1 (SREBF pathway regulator in golgi 1)

Weak evidence from PAR-CLIP, PMID 22100165 (2):
- PSMG1 (proteasome assembly chaperone 1)
- XPO6 (exportin 6)

Weak evidence from PAR-CLIP, PMID 22291592 (2):
- NKX2-5 (NK2 homeobox 5)
- PDE4C (phosphodiesterase 4C)

Weak evidence from PAR-CLIP, PMID 23446348 (3):
DDI2, PDRG1, TRIM59

Weak evidence from PAR-CLIP, PMID 23592263 (45):
ARHGAP31 ASB6 BARHL1 CALR CLCN7 CTDNEP1 DPF1 GNAI2 GPR20 GRB2 H2AX HOXB8 INO80E JADE2 JUND KHSRP LHFPL3 MYADM NACC1 NEUROD2 NRGN OTUB1 PACSIN1 PCSK4 PDZD4
POFUT2 POU3F1 RAB11B RTN4R SACK1H SCAMP4 SDF4 SEMA3F SIPA1 SLC47A1 SPRY4 SRCIN1 STMN3 SYNGR1 TACC3 THSD4 TOR4A UNK VAV3 VGF

Weak evidence from PAR-CLIP, PMID 24398324 (3):
- PCGF3 (polycomb group ring finger 3)
- SLC10A7 (solute carrier family 10 member 7)
- ZNF385A (zinc finger protein 385A)

Weak evidence from PAR-CLIP, PMID 26701625 (30):
ABL1, AKT1S1, ARHGAP39, ARHGDIA, ARL8A, C10orf95, CDKN1A, CENPO, CSK, DUSP14, GATAD2A, GIGYF1, MAFK, MRPL44, MTSS2, NPW, PBX2, PEX26, RPL28, SBF1, SBK1, SFN, SKI, SLC2A4RG, SLC7A5,
TOMM40, WBP2, ZCCHC3, ZNF516, ZNF787

Weak evidence from PAR-CLIP, PMID 27292025 (7):
IDE, RHOB, ATL2, MICAL2, PGAP1, POGLUT3, MNT
